Se-Adenosylselenohomocysteine (cpd03393) in ModelSEED biochemistry

formula C14H20N6O5Se, charge 0, mass 431.0; SMILES Nc1ncnc2c1ncn2[C@@H]1O[C@H](C[Se]CC[C@H]([NH3+])C(=O)[O-])[C@@H](O)[C@H]1O; InChIKey UVSMMLABJBJNGH-WFMPWKQPSA-N

Synonyms: Se-Adenosyl-L-selenohomocysteine

KEGG C05692; BiGG seahcys

Formed in:
- Adenosine + Selenohomocysteine => H2O + Se-Adenosylselenohomocysteine (rxn03378, EC 3.3.1.1)
- Se-Adenosylselenomethionine + R <=> Se-Adenosylselenohomocysteine + CH3-R (rxn06818, EC 2.1.1.-)